(R)-pantothenate biosynthesis in Prochlorococcus marinus (strain MIT 9303)

Class: Cofactor biosynthesis

Sub-pathway: (R)-pantoate from 3-methyl-2-oxobutanoate
Step 1 of 2: 3-methyl-2-oxobutanoate hydroxymethyltransferase, gene panB (P9303_19981), UniProt A2CB80, EC 2.1.2.11
  (6R)-5,10-methylene-5,6,7,8-tetrahydrofolate + 3-methyl-2-oxobutanoate + H2O = 2-dehydropantoate + (6S)-5,6,7,8-tetrahydrofolate [RHEA:11824]
  Cofactors: Mg(2+)
  Location: Cytoplasm
  Evidence for the pathway: by sequence model

Sub-pathway: (R)-pantothenate from (R)-pantoate and beta-alanine
Step 1 of 1: Bifunctional pantoate ligase/cytidylate kinase, gene panC/cmk (P9303_22471), UniProt A2CBX2, EC 6.3.2.1, 2.7.4.25
  (R)-pantoate + beta-alanine + ATP = (R)-pantothenate + AMP + diphosphate + H(+) [RHEA:10912]
  CMP + ATP = CDP + ADP [RHEA:11600]
  dCMP + ATP = dCDP + ADP [RHEA:25094]
  Location: Cytoplasm
  Evidence for the pathway: by sequence model
